2',3',4',5'-Tetrachloro-3-biphenylol
KEGG compound C14733
Also called: 2',3',4',5'-Tetrachloro-3-hydroxybiphenyl

Properties:
Formula: C12H6Cl4O
Exact mass: 305.9173
Mol weight: 307.9874

Cross-references:
CAS: 67651-37-0
PubChem: 17395732
ChEBI: 34189
NIKKAJI: J542.779G
